MNXR153773: UDPglucose:1,2-diacylglycerol 3-beta-D-glucosyltransferase (n-C16 1)

Reaction: 3-D-glucosyl-1,2-Diacylglycerol (n-C16 1) + UDP = UDP-alpha-D-glucose + 1,2-Diacyl-sn-glycerol (dihexadec-9-enoyl, n-C16:1)
Not balanced or not checked.

The same reaction in each source database:
- BiGG 12MGDG161 (UDPglucose:1,2-diacylglycerol 3-beta-D-glucosyltransferase (n-C16 1)): H+ + UDP C9H11N2O12P2 + 3-D-glucosyl-1,2-Diacylglycerol (n-C16 1) = 1,2-Diacyl-sn-glycerol (dihexadec-9-enoyl, n-C16:1) + UDPglucose
